A KEGG ortholog group

Functional classification:
  KEGG Orthology (KO) > Brite Hierarchies > Protein families: signaling and cellular processes > Exosome
  Exosome > Exosomal proteins > Exosomal proteins of haemopoietic cells  (B-cell, T-cell, DC-cell, reticulocyte, and mast cell)

The ortholog described above: integrin alpha FG-GAP repeat containing protein 1
KEGG ortholog K17257
Symbol: ITFG1

Genes in model organisms:
  Homo sapiens (human): ITFG1
  Mus musculus (house mouse): Itfg1
  Drosophila melanogaster (fruit fly): CG7739
  Caenorhabditis elegans (nematode): lnkn-1
  Rattus norvegicus (rat): Itfg1
  Danio rerio (zebrafish): itfg1

References:
  Fiscella M et al. TIP, a T-cell factor identified using high-throughput screening increases survival in a graft-versus-host disease model. Nat Biotechnol 21:302-7 (2003) doi:10.1038/nbt797
